MNXR121963: RXN-7589.c

Reaction: 2-oxoglutarate + 2 H(+) + gibberellin A14 + O2 = CO2 + succinate + (1R,2S,3S,4S,5S,8R,9R,12R)-5-Hydroxy-8-(hydroxymethyl)-4-methyl-13-methylidenetetracyclo[10.2.1.01,9.03,8]pentadecane-2,4-dicarboxylic acid
Mass and charge balanced.
EC numbers: 1.14.11; 1.14.11.-

The same reaction in each source database:
- MetaCyc RXN-7589: gibberellin A14 + dioxygen + 2-oxoglutarate => gibberellin A37 + CO2 + succinate
- ModelSEED rxn24319 (RXN-7589.c): O2 + 2-Oxoglutarate + Gibberellin A14 = CO2 + Succinate + Gibberellin A37 open lactone
